Data on one enzyme class from the literature (BRENDA)
Reaction: UTP + alpha-D-galactose 1-phosphate = diphosphate + UDP-alpha-D-galactose

Natural substrates and products:
- UTP + alpha-D-galactose 1-phosphate -> diphosphate + UDP-galactose; Mus musculus, Mus musculus BALB/c [Wehrli 2007]
- UTP + alpha-D-galactose 1-phosphate -> diphosphate + UDP-galactose (involved in galactose and glucose metabolism); Mus musculus [Leslie 2005]
- UTP + alpha-D-galactose 1-phosphate <=> diphosphate + UDP-galactose; Entamoeba histolytica, Glycine max, Cucumis melo [Lobelle-Rich 1983, Feusi 1999]
- UTP + alpha-D-galactose 1-phosphate <=> diphosphate + UDP-galactose (alternate pathway of galactose metabolism); Homo sapiens [Chacko 1972]
- UTP + alpha-D-galactose 1-phosphate <=> diphosphate + UDP-galactose (constitutive enzyme); Entamoeba histolytica, Entamoeba histolytica K-9 / ATCC 30015 [Lobelle-Rich 1982]
- UTP + alpha-D-glucose 1-phosphate -> diphosphate + UDP-glucose (involved in galactose and glucose metabolism); Mus musculus [Leslie 2005]
- UTP + alpha-D-glucose 1-phosphate <=> diphosphate + UDP-glucose; Cucumis melo [Feusi 1999]

Substrates and products:
- no activity in the reverse reaction with UDP-N-acetylglucosamine, ADP-glucose, CDP-glucose, GDP-mannose or TDP-glucose; Bifidobacterium bifidum [Lee 1979]
- no activity with ATP, ITP, CTP or GTP; Entamoeba histolytica, Entamoeba histolytica K-9 / ATCC 30015 [Lobelle-Rich 1982]
- diphosphate + UDP-alpha-D-galactose -> UTP + alpha-D-galactose 1-phosphate; Cucumis sativus [Smart 1981]
- diphosphate + UDP-xylose <=> ? (at 10% the rate of UDP-glucose or UDP-galactose); Bifidobacterium bifidum [Lee 1978, Lee 1979]
- UTP + alpha-D-galactose 1-phosphate -> diphosphate + UDP-galactose; Entamoeba histolytica, Vigna radiata var. radiata, Enterococcus faecalis, Mus musculus, Homo sapiens [Lobelle-Rich 1983, Frydman 1963, Pazur 1963, Leslie 2005, Mirzajani 2006]
- UTP + alpha-D-galactose 1-phosphate <=> diphosphate + UDP-galactose; Saccharomyces fragilis, Homo sapiens, Entamoeba histolytica, Entamoeba histolytica K-9 / ATCC 30015 [Kalckar 1953, Chacko 1972, Lobelle-Rich 1982]
- UTP + alpha-D-galactose 1-phosphate <=> diphosphate + UDP-galactose (preferred substrate); Cucumis sativus [Smart 1981]
- UTP + alpha-D-galactose 1-phosphate <=> diphosphate + UDP-galactose (reverse reaction at the same rate as UDP-glucose); Bifidobacterium bifidum [Lee 1978, Lee 1979]
- UTP + alpha-D-galactose 1-phosphate <=> diphosphate + UDP-galactose (same active site for the 2 substrates alpha-D-galactose 1-phosphate and alpha-D-glucose 1-phosphate); Cucumis melo [Feusi 1999]
- UTP + alpha-D-galactose 1-phosphate => diphosphate + UDP-galactose; Mus musculus, Mus musculus BALB/c [Wehrli 2007]
- UTP + alpha-D-glucose 1-phosphate -> diphosphate + UDP-glucose; Mus musculus [Leslie 2005]
- UTP + alpha-D-glucose 1-phosphate <=> diphosphate + UDP-glucose; Vigna radiata var. radiata, Cucumis sativus, Enterococcus faecalis [Frydman 1963, Smart 1981, Pazur 1963]
- UTP + alpha-D-glucose 1-phosphate <=> diphosphate + UDP-glucose (reaction at 75% the rate of alpha-D-galactose 1-phosphate); Entamoeba histolytica, Entamoeba histolytica K-9 / ATCC 30015 [Lobelle-Rich 1983, Lobelle-Rich 1982]
- UTP + alpha-D-glucose 1-phosphate <=> diphosphate + UDP-glucose (reverse reaction at the same rate as UDP-galactose); Bifidobacterium bifidum [Lee 1978, Lee 1979]
- UTP + alpha-D-glucose 1-phosphate <=> diphosphate + UDP-glucose (same active site for the 2 substrates alpha-D-galactose 1-phosphate and alpha-D-glucose 1-phosphate); Cucumis melo [Feusi 1999]

Metals and ions:
- phosphate is no effector of UDP-galactose synthesis; Cucumis sativus [Smart 1981]
- Mg2+ (MgH2P2O7); Cucumis sativus [Smart 1981]
- Mg2+ (activation); Entamoeba histolytica [Lobelle-Rich 1982]
- Mg2+ (requirement); Bifidobacterium bifidum, Cucumis sativus [Lee 1979, Smart 1981]
- Mn2+ (activation); Entamoeba histolytica [Lobelle-Rich 1982]

Activators (+):
- no effectors of UDP-galactose-forming reaction are MgUDP, magnesium citrate, magnesium oxaloacetate or sucrose; Cucumis sativus [Smart 1981]
- 3-phosphoglycerate (slight activation); Bifidobacterium bifidum [Lee 1979]
- D-erythrose 4-phosphate (slight activation); Bifidobacterium bifidum [Lee 1979]
- D-fructose 6-phosphate (slight activation); Bifidobacterium bifidum [Lee 1979]

Inhibitors (-):
- no inhibitors of UDP-galactose pyrophosphorolysis are alpha-D-glucose 1-phosphate, alpha-D-galactose 1-phosphate or galactose 6-phosphate; Bifidobacterium bifidum [Lee 1979]
- Mg-diphosphate (strong inhibition, UDP-galactose synthesis); Cucumis sativus [Smart 1981]
- UDP-galactose (UDP-glucose pyrophosphorolysis or UDP-galactose synthesis); Bifidobacterium bifidum [Lee 1979]
- UDP-galactose (strong inhibition); Cucumis melo [Feusi 1999]
- UDP-glucose (UDP-galactose pyrophosphorolysis); Bifidobacterium bifidum [Lee 1979]
- UDP-xylose (UDP-galactose or UDP-glucose synthesis); Bifidobacterium bifidum [Lee 1979]
- UTP (UDP-galactose pyrophosphorolysis); Bifidobacterium bifidum [Lee 1979]

Ki:
- 0.58 mM for Mg-diphosphate (pH 7.2, 30°C); Cucumis sativus [Smart 1981]

KM:
- 0.034 mM for UTP (pH 7.0, 30°C); Entamoeba histolytica [Lobelle-Rich 1982]
- 0.1-0.14 mM for UTP (pH 7.2, 30°C); Cucumis sativus [Smart 1981]
- 0.18 mM for diphosphate (healthy individuals, pH 7.8, 37°C); Homo sapiens [Chacko 1972]
- 0.18 mM for diphosphate (pH 7.2, 30°C); Cucumis sativus [Smart 1981]
- 0.18 mM for diphosphate (phosphate in form of Mg-diphosphate); Cucumis sativus [Smart 1981]
- 0.22 mM for diphosphate (galactosemic individuals, pH 7.8, 37°C); Homo sapiens [Chacko 1972]
- 0.23 mM for alpha-D-glucose 1-phosphate (pH 7.0, 30°C); Entamoeba histolytica [Lobelle-Rich 1982]
- 0.37 mM for UDP-galactose (healthy persons, pH 7.8, 37°C); Homo sapiens [Chacko 1972]
- 0.415 mM for alpha-D-galactose 1-phosphate (pH 7.0, 30°C); Entamoeba histolytica [Lobelle-Rich 1982]
- 0.47 mM for UDP-galactose (galactosemic individuals, pH 7.8, 37°C); Homo sapiens [Chacko 1972]
- 0.75 mM for alpha-D-glucose 1-phosphate (pH 7.2, 30°C); Cucumis sativus [Smart 1981]
- 1.2 mM for alpha-D-galactose 1-phosphate (pH 7.2, 30°C); Cucumis sativus [Smart 1981]

Specific activity:
- 0.0025 µmol/min/mg (healthy individuals); Homo sapiens [Chacko 1972]
- 0.0027 µmol/min/mg (galactosemic individuals); Homo sapiens [Chacko 1972]
- 0.36 µmol/min/mg (peduncles of developing fruits); Cucumis sativus [Smart 1981]
- 0.56 µmol/min/mg (unpollinated peduncles); Cucumis sativus [Smart 1981]
- 135 µmol/min/mg (purified enzyme); Entamoeba histolytica [Lobelle-Rich 1982]
- 17 µmol/min/mg (purified enzyme); Bifidobacterium bifidum [Lee 1978]
- 190.7 µmol/min/mg (purified enzyme); Cucumis melo [Feusi 1999]
- 3.8 µmol/min/mg (partially purified enzyme, substrate alpha-D-galactose 1-phosphate); Cucumis sativus [Smart 1981]

Source tissue:
- fruit; Cucumis melo [Feusi 1999]
- fruit peduncle; Cucumis sativus [Smart 1981]
- fruit peduncle (of unpollinated ovaries); Cucumis sativus [Smart 1981]
- hypocotyl; Glycine max [Feusi 1999]
- liver; Mus musculus [Leslie 2005]
- mesocarp; Cucumis melo [Feusi 1999]
- peripheral blood; Homo sapiens [Karas-Kuzelicki 2008]
- skin fibroblast (from healthy and galactosemic individuals); Homo sapiens [Chacko 1972]

Variants:
- construction of deletion mutant mice, in the urine of GALT-deleted mice, despite the absence of GALT enzyme, the acetaminophen glucuronide anomeric carbon clearly shows enrichment, though of lesser intensity than in the normal controls; Mus musculus [Wehrli 2007]
- A320T (the mutation causes classical galactosemia); Homo sapiens [Mirzajani 2006]
- IVS5nt-24G>A (higher risk of catarct for individuals); Homo sapiens [Karas-Kuzelicki 2008]
- K285N (higher risk of catarct for individuals); Homo sapiens [Karas-Kuzelicki 2008]
- K285N (the mutation causes classical galactosemia); Homo sapiens [Mirzajani 2006]
- L218L (higher risk of catarct for individuals); Homo sapiens [Karas-Kuzelicki 2008]
- N314D (higher risk of catarct for individuals); Homo sapiens [Karas-Kuzelicki 2008]
- Q1883 (higher risk of catarct for individuals); Homo sapiens [Karas-Kuzelicki 2008]
- Q188R (the mutation causes classical galactosemia); Homo sapiens [Mirzajani 2006]
- S135L (the mutation causes classical galactosemia); Homo sapiens [Mirzajani 2006]
- Y209S (the mutation causes classical galactosemia); Homo sapiens [Mirzajani 2006]

Subunits:
- monomer (1 * 68000, SDS-PAGE); Cucumis melo [Feusi 1999]
- tetramer (4 * 51000, SDS-PAGE); Bifidobacterium bifidum [Lee 1979]

Molecular weight:
- 200000 Da (gel filtration); Bifidobacterium bifidum [Lee 1979]
- 40000 Da (gel filtration); Entamoeba histolytica [Lobelle-Rich 1983, Lobelle-Rich 1982]
- 51000 Da (4 * 51000, SDS-PAGE); Bifidobacterium bifidum [Lee 1979]
- 54000 Da (gel filtration); Cucumis melo [Feusi 1999]
- 68000 Da (1 * 68000, SDS-PAGE); Cucumis melo [Feusi 1999]

pH optimum:
- 5.5-7 (broad); Bifidobacterium bifidum [Lee 1979]
- 6 (reverse reaction); Cucumis sativus [Smart 1981]
- 6-7.5 (broad, forward reaction); Cucumis sativus [Smart 1981]
- 7 (assay at); Entamoeba histolytica [Lobelle-Rich 1982]
- 7.3-8.6 (broad); Homo sapiens [Chacko 1972]
- 8 (assay at); Saccharomyces fragilis [Kalckar 1953]

Temperature optimum:
- 30 °C (assay at); Entamoeba histolytica, Cucumis sativus [Lobelle-Rich 1982, Smart 1981]
- 37 °C (assay at); Homo sapiens, Bifidobacterium bifidum [Chacko 1972, Lee 1978, Lee 1979]

Thermal stability:
- 40 °C (15 min, 10% loss of activity); Bifidobacterium bifidum [Lee 1978]
- 47 °C (t1/2: 10 min); Bifidobacterium bifidum [Lee 1978]
- 50 °C (15 min, 70% loss of activity, t1/2: 7.5 min, enzyme from healthy individual, and 10 min, enzyme from galactosemic individual); Homo sapiens [Chacko 1972]
- 56 °C (2.5 min, 80% loss of activity in crude desalted extracts); Cucumis sativus [Smart 1981]
- 56 °C (5 min, inactivation); Homo sapiens [Chacko 1972]
- 60 °C (10 min, inactivation); Bifidobacterium bifidum [Lee 1978]

Storage:
- -20°C, in 20 mM imidazole-HCl buffer, pH 7, 20% v/v glycerol, 30% loss of activity within 6 weeks; Entamoeba histolytica [Lobelle-Rich 1982]

Purification:
- 1000fold; Entamoeba histolytica [Lobelle-Rich 1983]
- 113fold; Cucumis melo [Feusi 1999]
- over 900fold; Bifidobacterium bifidum [Lee 1978]
- partial; Homo sapiens, Cucumis sativus [Chacko 1972, Smart 1981]

Enzyme: EC 2.7.7.10: UTP-hexose-1-phosphate uridylyltransferase.
Class: Transferases > Transferring phosphorus-containing groups > Nucleotidyltransferases
Synonyms: alpha-D-galactose 1-phosphate uridylyltransferase, galactose 1-phosphate uridyltransferase, galactose 1-phosphate uridylyltransferase, galactose-1-phosphate uridyl transferase, galactose-1-phosphate uridyltransferase, galactose-1-phosphate uridylyltransferase, GALT, UDP-galactose PPase, UDPgalactose pyrophosphorylase, uridine diphosphate galactose pyrophosphorylase, uridine diphosphogalactose pyrophosphorylase, uridylyltransferase, galactose 1-phosphate
BRENDA pathways: degradation of hexoses
KEGG pathways: Amino sugar and nucleotide sugar metabolism; Galactose metabolism
MetaCyc pathways: D-galactose detoxification; stachyose degradation
Protein:
- Entamoeba histolytica, Homo sapiens, Vigna radiata var. radiata, Entamoeba histolytica K-9 / ATCC 30015, Enterococcus faecalis, Glycine max, Mus musculus [Lobelle-Rich 1983, Chacko 1972, Frydman 1963, Lobelle-Rich 1982, Pazur 1963, Feusi 1999, Leslie 2005, Mirzajani 2006, Karas-Kuzelicki 2008]
- Balb/c mice; Mus musculus, Mus musculus BALB/c [Wehrli 2007]
- cv. Burpee's Hybrid; Cucumis melo [Feusi 1999]
- cv. Calypiso; Cucumis sativus [Smart 1981]
- galactose-adopted; Saccharomyces fragilis [Kalckar 1953]
- glucose-grown; Bifidobacterium bifidum [Lee 1978, Lee 1979]
Names used:
- galactose-1-phosphate uridyl transferase; Homo sapiens [Mirzajani 2006, Karas-Kuzelicki 2008]
- galactose-1-phosphate uridyltransferase; Mus musculus [Wehrli 2007]
- GALT; Homo sapiens, Mus musculus [Mirzajani 2006, Wehrli 2007, Karas-Kuzelicki 2008]
- UDP-galactose PPase; Cucumis melo [Feusi 1999]

References:
[Kalckar 1953] Kalckar, H.M. The role of phosphoglycosyl compounds in the biosynthesis of nucleosides and nucleotides (1953), Biochim. Biophys. Acta, 12, 250-264.
[Lobelle-Rich 1983] Lobelle-Rich, P.A.; Reeves, R.E. Separation and characterization of two UTP-utilizing hexose phosphate uridylyltransferases from Entamoeba histolytica (1983), Mol. Biochem. Parasitol., 7, 173-182.
[Chacko 1972] Chacko, C.M.; McCrone, L.; Nadler, H.L. Uridine diphosphoglucose pyrophosphorylase and uridine diphosphogalactose pyrophosphorylase in human skin fibroblasts derived from normal and galactosemic individuals (1972), Biochim. Biophys. Acta, 268, 113-120.
[Frydman 1963] Frydman, R.B.; Neufeld, E.F.; Hassid, W.Z. Thymidine diphosphate D-galactose pyrophosphorylase of Phaseolus aureus (1963), Biochim. Biophys. Acta, 77, 332-334.
[Lobelle-Rich 1982] Lobelle-Rich, P.A.; Reeves, R.E. Galactose-1-phosphate uridylyltransferase from Entamoeba histolytica (1982), Methods Enzymol., 90, 552-555.
[Lee 1978] Lee, L.J.; Kimura, A.; Tochikura, T. Presence of a single enzyme catalyzing the pyrophosphorolysis of UDP-glucose and UDP-galactose in Bifidobacterium bifidum (1978), Biochim. Biophys. Acta, 527, 301-304.
[Lee 1979] Lee, L.J.; Kimura, A.; Tochikura, T. Purification and properties of UDP-glucose (UDP-galactose) pyrophosphorylase from Bifidobacterium bifidum (1979), J. Biochem., 86, 923-928.
[Smart 1981] Smart, E.L.; Pharr, D.M. Separation and characteristics of galactose-1-phosphate and glucose-1-phosphate uridyltranferase from fruit peduncles of cucumber (1981), Planta, 153, 370-375.
[Pazur 1963] Pazur, J.H.; Anderson, J.S. Thymidine triphosphate: alpha-D-galactose 1-phosphate thymidylyltransferase from Streptococcus faecalis grown on D-galactose (1963), J. Biol. Chem., 238, 3155-3160.
[Feusi 1999] Feusi, M.E.S.; Burton, J.D.; Williamson, J.D.; Pharr, D.M. Galactosyl-sucrose metabolism and UDP-galactose pyrophosphorylase from Cucumis melo L. fruit (1999), Physiol. Plant., 106, 9-16.
[Leslie 2005] Leslie, N.; Yager, C.; Reynolds, R.; Segal, S. UDP-galactose pyrophosphorylase in mice with galactose-1-phosphate uridyltransferase deficiency (2005), Mol. Genet. Metab., 85, 21-27.
[Mirzajani 2006] Mirzajani, F.; Mirfakhraie, R.; Nabati, F.; Tabatabaei, N.N.; Talachian, E.; Houshmand, M. The first study of galactose-1-phosphate uridyl transferase mutations in Iranian galactosemia patients (2006), Clin. Biochem., 39, 697-699.
[Wehrli 2007] Wehrli, S.; Reynolds, R.; Segal, S. Evidence for function of UDP galactose pyrophosphorylase in mice with absent galactose-1-phosphate uridyltransferase (2007), Mol. Genet. Metab., 91, 191-194.
[Karas-Kuzelicki 2008] Karas-Kuzelicki, N.; Pfeifer, V.; Lukac-Bajalo, J. Synergistic effect of high lactase activity genotype and galactose-1-phosphate uridyl transferase (GALT) mutations on idiopathic presenile cataract formation (2008), Clin. Biochem., 41, 869-874.